A drug

## Properties
Formula: C25H40O2S
Exact mass: 404.2749
Mol weight: 404.65

## Efficacy
Antineoplastic, Estrogen receptor antagonist

## Targets
NR3A (ESR)

## Pathways of the targets
Estrogen signaling pathway (hsa04915)
Breast cancer (hsa05224)

## Class
Antineoplastic
DG01585  Estrogen receptor antagonist

Name of this drug: Mepitiostane (JP19/INN)
KEGG drug D01602
Also called: Thioderon (TN)

## Classification
Drug groups > Antineoplastic > DG01585  Estrogen receptor antagonist
Target-based classification of drugs > Nuclear receptors > Estrogen like receptors > Estrogen receptor > NR3A (ESR)
Drugs listed in the Japanese Pharmacopoeia > Chemicals
Prodrugs [br08324.html]

## Comment
Active form of prodrug: Epitiostanol

## Cross-references
CAS: 21362-69-6
PubChem: 7848665
ChEBI: 31818
LigandBox: D01602
J-GLOBAL: J3.463K
